# NAD(P)H dehydrogenase (quinone)
KEGG ortholog K03809
Symbol: wrbA
EC: 1.6.5.2

Reactions catalysed:
  Menaquinone + H+ + NADH <=> Menaquinol + NAD+ (R02964)
  Vitamin K + NADH + H+ <=> Reduced Vitamin K + NAD+ (R03643)
  Phylloquinone + NADH + H+ <=> Phylloquinol + NAD+ (R03816)

Pathways:
  Ubiquinone and other terpenoid-quinone biosynthesis (map00130)
  Metabolic pathways (map01100)
  Biosynthesis of secondary metabolites (map01110)
  Biosynthesis of cofactors (map01240)

Functional classification:
  Enzymes > 1. Oxidoreductases > 1.6  Acting on NADH or NADPH > 1.6.5  With a quinone or similar compound as acceptor > 1.6.5.2  NAD(P)H dehydrogenase (quinone)

Genes in model organisms:
  Saccharomyces cerevisiae (budding yeast): RFS1, YCP4, PST2
  Arabidopsis thaliana (thale cress): AT4G27270, AT4G36750, FQR1, AT5G58800
  Escherichia coli K-12 MG1655: wrbA
  Bacillus subtilis subsp. subtilis 168: yhcB
  Schizosaccharomyces pombe (fission yeast): obr1
  Oryza sativa japonica (Japanese rice): 4327039, 4334108, 4339236, 4344633, 4348705
  Pseudomonas aeruginosa PAO1: wrbA

Cross-references:
  COG: COG0655
  GO: 0003955

References:
  Patridge EV and Ferry JG. WrbA from Escherichia coli and Archaeoglobus fulgidus is an NAD(P)H:quinone oxidoreductase. J Bacteriol 188:3498-506 (2006) doi:10.1128/JB.188.10.3498-3506.2006
